Curated chemical-gene interactions, Comparative Toxicogenomics Database
Organism: Homo sapiens

The compound results in decreased activity of protein:
- PNP (PMID 8273599)

Compound: CI 972 (MeSH C070377)
